MNXR198225: N-acetylglucosaminyldiphosphoundecaprenol glucosyltransferase

Reaction: UDP + beta-D-Glucosyl-1,4-N-acetyl-D-glucosaminyldiphosphoundecaprenol + H(+) = N-Acetyl-D-glucosaminyldiphosphoundecaprenol + UDP-alpha-D-glucose
Mass and charge balanced.
Compounds:
- UDP (MNXM1102128; chebi:58223), C9H11N2O12P2, charge -3, SMILES O=C1C=CN([C@@H]2O[C@H](COP(=O)([O-])OP(=O)([O-])[O-])[C@@H](O)[C@H]2O)C(=O)N1
- beta-D-Glucosyl-1,4-N-acetyl-D-glucosaminyldiphosphoundecaprenol (MNXM1369342; keggC:C04830), C69H115NO17P2, charge 0, SMILES CC(=O)N[C@H]1[C@@H](OP(=O)(O)OP(=O)(O)OC/C=C(/C)CC/C=C(/C)CC/C=C(/C)CC/C=C(/C)CC/C=C(/C)CC/C=C(/C)CC/C=C(/C)CC/C=C(/C)CC/C=C(\C)CC/C=C(\C)CCC=C(C)C)O[C@H](CO)[C@@H](O[C@@H]2O[C@H](CO)[C@@H](O)[C@H](O)[C@H]2O)[C@@H]1O
- H(+) (MNXM1; mnx:PROTON), H, charge 1, SMILES [H+]
- N-Acetyl-D-glucosaminyldiphosphoundecaprenol (MNXM1363752; keggC:C01289), C63H105NO12P2, charge 0, SMILES CC(=O)N[C@H]1[C@@H](OP(=O)(O)OP(=O)(O)OC/C=C(/C)CC/C=C(/C)CC/C=C(/C)CC/C=C(/C)CC/C=C(/C)CC/C=C(/C)CC/C=C(/C)CC/C=C(/C)CC/C=C(\C)CC/C=C(\C)CCC=C(C)C)O[C@H](CO)[C@@H](O)[C@@H]1O
- UDP-alpha-D-glucose (MNXM1364019; chebi:58885), C15H22N2O17P2, charge -2, SMILES O=C1C=CN([C@@H]2O[C@H](COP(=O)([O-])OP(=O)([O-])O[C@H]3O[C@H](CO)[C@@H](O)[C@H](O)[C@H]3O)[C@@H](O)[C@H]2O)C(=O)N1
EC numbers: 2.4.1.188 (N-acetylglucosaminyldiphosphoundecaprenol glucosyltransferase)

The same reaction in each source database:
- KEGG R06047: UDP-glucose + N-Acetyl-D-glucosaminyldiphosphoundecaprenol <=> UDP + beta-D-Glucosyl-1,4-N-acetyl-D-glucosaminyldiphosphoundecaprenol
